MNXR119968: reaction in the MetaNetX namespace

Reaction: decanoyl-CoA + (2S)-2-aminobutanoate + H(+) = CO2 + (S)-3-aminotridecan-4-one + CoA
Mass and charge balanced.
Compounds:
- decanoyl-CoA (MNXM1092836; chebi:61430), C31H50N7O17P3S, charge -4, SMILES CCCCCCCCCC(=O)SCCNC(=O)CCNC(=O)[C@H](O)C(C)(C)COP(=O)([O-])OP(=O)([O-])OC[C@H]1O[C@@H](N2C=NC3=C2N=CN=C3N)[C@H](O)[C@@H]1OP(=O)([O-])[O-]
- (2S)-2-aminobutanoate (MNXM17054; chebi:74359), C4H9NO2, charge 0, SMILES CC[C@H]([NH3+])C(=O)[O-]
- H(+) (MNXM1; mnx:PROTON), H, charge 1, SMILES [H+]
- CO2 (MNXM13; chebi:16526), CO2, charge 0, SMILES O=C=O
- (S)-3-aminotridecan-4-one (MNXM148572; metacycM:CPD-17490), C13H28NO, charge 1, SMILES CCCCCCCCCC(=O)[C@@H]([NH3+])CC
- CoA (MNXM727276; chebi:57287), C21H32N7O16P3S, charge -4, SMILES CC(C)(COP(=O)([O-])OP(=O)([O-])OC[C@H]1O[C@@H](N2C=NC3=C2N=CN=C3N)[C@H](O)[C@@H]1OP(=O)([O-])[O-])[C@@H](O)C(=O)NCCC(=O)NCCS
EC numbers: 2.3.1

The same reaction in each source database:
- MetaCyc RXN-16243: decanoyl-CoA + (S)-2-aminobutanoate + H+ => (S)-3-aminotridecan-4-one + coenzyme A + CO2
- ModelSEED rxn42772: H+ + (S)-2-Aminobutanoate + Decanoyl-CoA = CoA + CO2 + (S)-3-aminotridecan-4-one
